Reaction: fa3coa + 1-isopentadecanoyl-sn-glycerol 3-phosphate = 1,2-diisopentadecanoyl-sn-glycerol 3-phosphate + CoA
Not balanced or not checked.
Compounds:
- fa3coa (MNXM5744; seedM:cpd11437)
- 1-isopentadecanoyl-sn-glycerol 3-phosphate (MNXM9622; seedM:cpd15674)
- 1,2-diisopentadecanoyl-sn-glycerol 3-phosphate (MNXM6582; seedM:cpd15680)
- CoA (MNXM727276; chebi:57287), C21H32N7O16P3S, charge -4, SMILES CC(C)(COP(=O)([O-])OP(=O)([O-])OC[C@H]1O[C@@H](N2C=NC3=C2N=CN=C3N)[C@H](O)[C@@H]1OP(=O)([O-])[O-])[C@@H](O)C(=O)NCCC(=O)NCCS

The same reaction in each source database:
- ModelSEED: fa3coa + 1-isopentadecanoyl-sn-glycerol 3-phosphate = CoA + H+ + 1,2-diisopentadecanoyl-sn-glycerol 3-phosphate

Names: isopentadecanoyl-1-acylglycerol-3-phosphate O-acyltransferase; 1-acylglycerol-3-phosphate O-acyltransferase
EC numbers: 2.3.1.51 (1-acylglycerol-3-phosphate O-acyltransferase)
Source identifiers: ModelSEED rxn10217
MetaNetX MNXR136213
